A20 attenuates senescence of tumour necrosis factor alpha (TNFA)-induced nucleus pulposus cells (NPCs)
A20 of nucleus pulposus cells plays a self-protection role via the nuclear factor-kappa B pathway in the inflammatory microenvironment. Xin Peng, et al. Bone Joint Res. 2020 May;9(5):225-235. PMC7284293, Fig. 7

Mechanism of A20 attenuates senescence of tumour necrosis factor alpha (TNF-α)-induced nucleus pulposus cells (NPCs). TNF-α can stimulate the activation of the nuclear factor-kappa B (NF-κB) signalling pathway and increase the protein expression of A20. A20 can also negatively regulate the NF-κB signalling pathway. IκB, inhibitor kappa B; TNF-RI, tumour necrosis factor receptor 1; Ub, ubiquitin.

Text mining of the figure suggests these Homo sapiens genes: TNF, NFKB1, NFKB2, REL, RELA, RELB, TNFAIP3, TNFRSF1A
